Hippo signaling pathway provides novel anti-cancer drug targets
The Hippo signaling pathway provides novel anti-cancer drug targets. June Sung Bae, et al. Oncotarget. 2017 Feb 28;8(9):16084-16098. PMC5362547, F1

A. The phosphorylation cascades of Hippo core components reduce the activation of the transcriptional co-activator YAP. Phosphorylated YAP is sequestered in the cytoplasm by 14-3-3 and recruits SCFβ-TrCP E3 ubiquitin ligase, which ultimately leads to YAP degradation. B. Impaired or attenuated activity of Hippo core components results in the dephosphorylation of YAP and translocation of YAP from the cytoplasm to the nucleus. In the nucleus, YAP cannot bind to DNA directly and TEAD family transcription factors, which are characterized by the presence of a TEA/ATTS DNA-binding domain, are key partners of YAP for DNA binding and transcriptional activation.

Possible Homo sapiens genes, matched automatically to the figure's text: SAV1, MST1, MOB1A, MOB1B, LATS1, LATS2, AXL
